Category: small molecule ligand synthase
Organism: Homo sapiens
Source: OmniPath, functional category of intercellular communication
Parent category: intracellular intercellular related

Members (3):
1. DBH, HDC, PTGS2